Multidrug resistance protein mdtA (mdtA, Z3243, UniProt Q8X7J5); also called Multidrug transporter mdtA

Organism: Escherichia coli K-12 MG1655
Location: Cell inner membrane; Peripheral membrane protein (Potential)
General function: Involved in transmembrane transport
Specific function: The mdtABC tripartite complex confers resistance against novobiocin and deoxycholate

Gene Ontology
Component: cell part; membrane
Function: protein transporter activity; substrate-specific transporter activity; transporter activity
Process: establishment of localization; protein secretion; protein transport; transport

References
PMID 11258796, PMID 11206551